Proton-coupled amino acid transporter 2 (gene SLC36A2, UniProt Q495M3, HMDBP10881, locus 5q33.1); also called Proton/amino acid transporter 2, Solute carrier family 36 member 2, Tramdorin-1

Organism: Homo sapiens
Location: Cell membrane; Cytoplasm; Multi-pass membrane protein
General function: Amino acid transport and metabolism
Specific function: Involved in a pH-dependent electrogenic neuronal transport and sequestration of small amino acids amino acids such as glycine, alanine and proline. Inhibited by sarcosine
Domains: Aa_trans (PF01490)

Associated metabolites
Sarcosine

References
PMID 14702039, PMID 15489334, PMID 12809675, PMID 15058382